Eptacog alfa (INN)
KEGG drug D00172
Also called: Eptacog alfa (activated) (genetical recombination) (JAN); Coagulation Factor VIIa; Coagulation factor VIIa (recombinant)-jncw; Novo- seven (TN); Sevenfact (TN)

[Properties]
* Formula: C1982H3054N560O618S28
* Exact mass: 45483.6943
* Mol weight: 45512.72

[Efficacy]
* Bleeding suppressant, Replenisher (coagulation factor)

[Targets]
* F7a

[Pathways of the targets]
* Complement and coagulation cascades (hsa04610)

[Networks]
* Coagulation cascade (nt06514)

[Class]
* Blood modifier agent
* DG02016  Hemostatics
* DG02014  Blood coagulation accelerant
* DG02013  Blood coagulation factor

[Classification]
* Anatomical Therapeutic Chemical (ATC) classification > B BLOOD AND BLOOD FORMING ORGANS > B02 ANTIHEMORRHAGICS > B02B VITAMIN K AND OTHER HEMOSTATICS > B02BD Blood coagulation factors > B02BD05 Coagulation factor VII
* Anatomical Therapeutic Chemical (ATC) classification > B BLOOD AND BLOOD FORMING ORGANS > B02 ANTIHEMORRHAGICS > B02B VITAMIN K AND OTHER HEMOSTATICS > B02BD Blood coagulation factors > B02BD08 Coagulation factor VIIa
* Therapeutic category of drugs in Japan > 6  Agents against pathologic organisms and parasites > 63  Biological preparations > 634  Human blood preparations > 6343  Plasma preparations
* Drug groups > Blood modifier agent > DG02016  Hemostatics > DG02014  Blood coagulation accelerant > DG02013  Blood coagulation factor > DG00172  Blood coagulation factor VII
* Target-based classification of drugs > Peptidases and inhibitors > Serine peptidases > Chymotrypsin family > F7a
* New drug approvals in the USA [br08319.html] > Cellular and gene therapy products
* New drug approvals in Europe [br08329.html] > European public assessment reports (EPAR) authorised medicine
* New drug approvals in Japan [br08318.html] > Drugs with new active ingredients
* New drug approvals in the USA, Europe and Japan [br08328.html] > Approval dates by FDA, EMA and PMDA

[Comment]
* human FVIIa analog
* See F3
* See F10
* Same as: C03378
* Therapeutic category: 6343
* ATC code: B02BD05 B02BD08
* Chemical structure group: DG00172
* Product (DG00172): D00172<JP/US>

[Cross-references]
* CAS: 102786-61-8
* PubChem: 7847240
* ChEBI: 3777
